MNXR144876: 1,2-diacyl-sn-glycerol 3-phosphate synthesis

Reaction: 1,2-diacyl-sn-glycerol 3-phosphate + 100 ACP = 13 Hexadecenoyl-ACP + 3 Octadecanoyl-ACP + 50 sn-glycerol 3-phosphate + 33 O-(S-hexadecanoylpantetheine-4'-phosphoryl)-L-serine residue + 51 trans-octadec-2-enoyl-[acyl-carrier protein]
Not balanced or not checked.

The same reaction in each source database:
- ModelSEED rxn13785 (1,2-diacyl-sn-glycerol 3-phosphate synthesis; 12DAG3Ps_PA): 0.5 Glycerol-3-phosphate + 0.13 Hexadecenoyl-ACP + 0.03 Octadecanoyl-ACP + 0.33 Palmitoyl-ACP + 0.51 trans-octadec-2-enoyl-[acyl-carrier protein] = 0.01 1,2-diacyl-sn-glycerol 3-phosphate + ACP
